MNXR101878: NADH: quinone oxidoreductas, NQR-type

Reaction: 3 PMF (MNXM01) [side 1] + NADH (MNXM10) [side 1] + ubiquinone-8 (MNXM1368798) [side 1] + H(+) (MNXM1) [side 1] + Na(+) (MNXM27) [side 1] = 3 PMF (MNXM01) [side 2] + ubiquinol-8 (MNXM191) [side 1] + Na(+) (MNXM27) [side 2] + NAD(+) (MNXM8) [side 1]
Mass and charge balanced. Transport between compartments.

The same reaction in each source database:
- BiGG NADHNQR (NADH: quinone oxidoreductas, NQR-type): Nicotinamide adenine dinucleotide [cytosol] + Ubiquinol-8 [cytosol] + 3 H+ [periplasm] + Sodium [periplasm] = 4 H+ [cytosol] + Sodium [cytosol] + Nicotinamide adenine dinucleotide - reduced [cytosol] + Ubiquinone-8 [cytosol]
